Relations of Homo sapiens TNP2 in Comparative Toxicogenomics Database, through Pathway Commons
Pathway Commons computed the links between genes from records about chemicals. Many just mean that two genes share a chemical or a treatment in the cited papers.

TNP2 is affected by Arsenic [PMID 25304211]; CGP 52608 [PMID 28238834]; aflatoxin B1 [PMID 21641981]; benzo[a]pyrene [PMID 27901495]; disodium selenite [PMID 18175754]; valproic acid [PMID 29154799].
TNP2 is in a complex with RORA.